# Aicardi-Goutieres syndrome
Organism: Homo sapiens
Source: UniProt keyword, keyword

Members (8):
1. ADAR, IFIH1, LSM11, RNASEH2A, RNASEH2B, RNASEH2C, SAMHD1, TREX1